Reaction: Pre existent Polyhydroxyalkanoate granule [side 1] = Pre existent Polyhydroxyalkanoate granule [side 2]
Mass and charge balanced. Transport between compartments.

The same reaction in each source database:
- BiGG: Pre existent Polyhydroxyalkanoate granule [model boundary] = Pre existent Polyhydroxyalkanoate granule [cytosol]

Names: PHA preexistent

Source identifiers: BiGG SK_PHAg_c
MetaNetX MNXR162669
